Automatic matches of the figure's words to Homo sapiens gene names (unchecked): MAPK8, MAPK9, MAPK10, GREM2, JUN, MMP2, MMP9, BCL2, BAX

Caption: Map of molecular mechanisms involved in GREM2 regulation in migration, invasion and apoptosis of GCSCs. In GC, the expression of GREM2 was significantly increased, which therefore accelerated the activation of the JNK signaling pathway, and increased expression of JNK, c-jun phosphorylation to promote the expression of MMP-2, MMP-9, Bcl-2 and inhibit the expression of Bax. Ultimately, the migration and invasion of GC would be promoted and the apoptosis of GCSCs would be inhibited.
Paper: GREM2 maintains stem cell-like phenotypes in gastric cancer cells by regulating the JNK signaling pathway. Ao Ran, et al. Cell Cycle. 2019;18(19):2414-2431. PMC6739048, F11
Pathway figure: Map of molecular mechanisms involved in GREM2 regulation in migration, invasion and apoptosis of GCSCs
